FadR regulon
Geobacillus kaustophilus HTA426, RegPrecise 3

Biological process: Fatty acid degradation
Effector: Palmitoyl-CoA; Oleoyl-CoA
Regulator family: TetR
Regulator locus tag: GK2689
Regulog: FadR - Bacillales
Regulator type: Transcription factor
Regulation mode: repressor
Size: 14 genes in 6 operons
Method: comparative genomics reconstruction; positions are relative to the first gene's start codon

Regulated operons:
Operon lcfB
  Site: ATGAATGGTCATTCATTCAT at -38 (score 6.3)
  lcfB (GK0668): Long-chain-fatty-acid--CoA ligase (EC 6.2.1.3)
Operon fadN-fadA-fadE
  Site: ATGAATGACCATTCATTCAA at -40 (score 6.5)
  fadN (GK3008): Enoyl-CoA hydratase (EC 4.2.1.17) / 3-hydroxyacyl-CoA dehydrogenase (EC 1.1.1.35)
  fadA (GK3007): 3-ketoacyl-CoA thiolase (EC 2.3.1.16)
  fadE (GK3006): Acyl-CoA dehydrogenase (EC 1.3.99.3)
Operon fadF-mmgA-GK3396-mmgB
  Site: TTGACTGAATGCTCATTCAT at -106 (score 6.3)
  fadF (GK3398): Fe-S oxidoreductase
  mmgA (GK3397): Acetyl-CoA acetyltransferase (EC 2.3.1.9)
  GK3396: Hypothetical protein
  mmgB (GK3395): 3-hydroxybutyryl-CoA dehydrogenase (EC 1.1.1.157)
Operon fadR-fadB-etfB-etfA
  Site: ATGAATGATGGTTCATTCAT at -60 (score 6.1)
  fadR (GK2689): Transcriptional regulator of fatty acids degradation, TetR family
  fadB (GK2688): Enoyl-CoA hydratase (EC 4.2.1.17)
  etfB (GK2687): Electron transfer flavoprotein, beta subunit
  etfA (GK2686): Electron transfer flavoprotein, alpha subunit
Operon Aflv_1606
  Site: AAAAATGAATGATCATTCAT at -76 (score 5.5)
  Aflv_1606 (GK1401): hypothetical Zn-dependent hydrolase
Operon GK1044
  Site: ATGAATGAGTAATCAGTCAT at -34 (score 6.5)
  GK1044: Oxidoreductase, short-chain dehydrogenase/reductase family
